A glycan

[Properties]
* Mass: 1721.5
* Composition: (Glc)1 (GlcNAc)2 (Man)7

The glycan described above: (Glc)1 (GlcNAc)2 (Man)7
KEGG glycan G01847
